Compound 49b regulates VEGF through IGFBP-3 actions
Beta-adrenergic receptor agonist decreases VEGF levels through altered eNOS and PKC signaling in diabetic retina. Youde Jiang, et al. Growth Factors. ;33(3):192-199. PMC4791949, Figure 6

Compound 49b regulates VEGF through IGFBP-3 actions. Figure is a schematic of the proposed pathway by which Compound 49b may regulate VEGF.

Candidate Homo sapiens genes, from OCR of the figure and alias matching: VEGFD, VEGFB, VEGFA, IGFBP3, NOS3, VEGFC, PGF
